Organism: Homo sapiens
Source: HGNC, mainclass

Members (6):
LPAR1, LPAR2, LPAR3, LPAR4, LPAR5, LPAR6

Category: Lysophosphatidic acid receptors